Pathway figure: Pathway of lipid synthesis in Bacillus subtilis
Paper: Cerulenin inhibits unsaturated fatty acids synthesis in Bacillus subtilis by modifying the input signal of DesK thermosensor. Lucía Porrini, et al. Microbiologyopen. 2014 Apr;3(2):213-224. PMC3996569, F1
Text mining of the figure suggests these Homo sapiens genes: ACACA, MCAT, ACACB, FAS

Caption: Pathway of lipid synthesis in Bacillus subtilis. Elongation of fatty acids (FA) is catalyzed by the type II fatty acid synthase (FASII) via a repeated cycle of condensation, reduction, dehydration, and a second reduction of carbon–carbon bonds, giving rise to acyl-acyl carrier protein (acyl-ACP) with two additional methylene groups at the end of each cycle. Generation of malonyl-CoA by acetyl-CoA carboxylase (ACC) is required to start the cycle of chain elongation by the complex. Phospholipid synthesis (shaded) initiates by the action of PlsX which converts acyl-ACPs to acyl-PO4. Then PlsY transfers the acyl moiety to the 1 position of glycerol-3-P (G3P) to form acyl-G3P. Acylation of the two position to form phosphatidic acid (PtdOH) is catalyzed by PlsC. Fungal toxin cerulenin inhibits the elongation condensing enzyme FabF, precluding not only FA but also phospholipid synthesis. The last step of the elongation cycle, catalyzed by enoyl-ACP reductases (FabI and FabL) is inhibited by triclosan. Expression of the genes coding for enzymes surrounded by ellipses is repressed by FapR, whose activity is, in turn, antagonized by malonyl-CoA.
